Relations of Homo sapiens BLVRB in Comparative Toxicogenomics Database, through Pathway Commons
Pathway Commons computed the links between genes from records about chemicals. Many just mean that two genes share a chemical or a treatment in the cited papers.

BLVRB has its expression controlled by NOG [PMID 27188386]; PPARG [PMID 16197558].
BLVRB is affected by 2,3,7,8-tetrachlorodibenzodioxine [PMID 20106945, 21632981, 28213091]; 4,4'-sulfonyldiphenol [PMID 34186270]; 5-aza-2'-deoxycytidine [PMID 23300844]; Arsenic Trioxide [PMID 15725085, 27829220, 29633893]; Bisphenol B [PMID 34186270]; CGP 52608 [PMID 28238834]; Copper [PMID 20971185]; Lactic Acid [PMID 30851411]; Licochalcone B [PMID 33647349]; N-methyl-4-phenylpyridinium [PMID 24810058]; N-nitrosodimethylamine [PMID 17547211]; Selenium [PMID 19244175]; afimoxifene [PMID 21233418]; all-trans-retinoic acid [PMID 16249480]; aristolochic acid A [PMID 33212167]; benzo[a]pyrene [PMID 19770486, 20106945, 21569818, 21632981, 21715664]; bisphenol A [PMID 21786754, 30903817]; bisphenol F [PMID 34186270]; bortezomib [PMID 20977926]; cadmium atom [PMID 33040242]; calycosin [PMID 24455688]; cannabidiol [PMID 31518892]; ciglitazone [PMID 16197558]; cisplatin [PMID 23300844, 27594783, 34626751]; copper(II) chloride [PMID 17211630].
BLVRB is affected by copper(II) sulfate [PMID 19549813]; coumestrol [PMID 19167446]; cyclosporin A [PMID 20106945, 25562108, 27989131]; dorsomorphin [PMID 27188386]; doxorubicin [PMID 29803840]; entinostat [PMID 26272509, 27188386]; estrogen [PMID 21233418]; ethyl methanesulfonate [PMID 23649840]; formaldehyde [PMID 23649840]; isotretinoin [PMID 20436886]; ivermectin [PMID 32959892]; lead(0) [PMID 28903495]; methyl methanesulfonate [PMID 23649840]; methylmercury chloride [PMID 28001369]; ochratoxin A [PMID 32905824]; p-chloromercuribenzoic acid [PMID 26272509, 27188386]; perfluorooctane-1-sulfonic acid [PMID 27153767, 33138996]; rotenone [PMID 28374803, 29955902]; sodium arsenite [PMID 16014739, 25270620, 36586010]; sodium dodecyl sulfate [PMID 31734321]; sunitinib [PMID 31533062]; temozolomide [PMID 31758290]; triclosan [PMID 30510588]; tris(2-butoxyethyl) phosphate [PMID 29024780]; valproic acid [PMID 17292431, 19101580, 20546886, 21427059, 23179753, 25979313 and 4 more].
BLVRB is affected by vorinostat [PMID 17593366, 27188386].
BLVRB is in a complex with RORA.